MNXR199543: fructosyl amine oxidase (glucosone-forming)

Reaction: N-(1-deoxy-D-fructos-1-yl)-L-glutamine + O2 + H2O = L-glutamine + D-glucosone + H2O2
Mass and charge balanced.
Compounds:
- N-(1-deoxy-D-fructos-1-yl)-L-glutamine (MNXM1559592; metacycM:CPD-25248), C11H20N2O8, charge 0, SMILES NC(=O)CC[C@H]([NH2+]CC(=O)[C@@H](O)[C@H](O)[C@H](O)CO)C(=O)[O-]
- O2 (MNXM735438; chebi:15379), O2, charge 0, SMILES O=O
- H2O (WATER; mnx:WATER), H2O, charge 0, SMILES [H]O[H]
- L-glutamine (MNXM37; chebi:58359), C5H10N2O3, charge 0, SMILES NC(=O)CC[C@H]([NH3+])C(=O)[O-]
- D-glucosone (MNXM7244; chebi:52417), C6H10O6, charge 0, SMILES O=CC(=O)[C@@H](O)[C@H](O)[C@H](O)CO
- H2O2 (MNXM732620; chebi:16240), H2O2, charge 0, SMILES [H]OO[H]
EC numbers: 1.5.3.25 (fructosyl amine oxidase (glucosone-forming))

The same reaction in each source database:
- MetaCyc RXN-22793: N-(1-deoxy-D-fructos-1-yl)-L-glutamine + dioxygen + H2O => D-glucosone + L-glutamine + hydrogen peroxide
